Left side:
- (3S)-hydroxy-(6Z,9Z,12Z)-octadecatrienoyl-CoA [(3S,6Z,9Z,12Z)-3-hydroxyoctadecatrienoyl-CoA(4−)]: CHEBI:233839; formula C39H60N7O18P3S, charge -4; SMILES CCCCC/C=C\C/C=C\C/C=C\CC[C@H](O)CC(=O)SCCNC(=O)CCNC(=O)[C@H](O)C(C)(C)COP(=O)([O-])OP(=O)([O-])OC[C@H]1O[C@@H](n2cnc3c(N)ncnc32)[C@H](O)[C@@H]1OP(=O)([O-])[O-]
- NAD(+) [NAD(1−)]: CHEBI:57540; formula C21H26N7O14P2, charge -1; SMILES NC(=O)c1ccc[n+]([C@@H]2O[C@H](COP(=O)([O-])OP(=O)([O-])OC[C@H]3O[C@@H](n4cnc5c(N)ncnc54)[C@H](O)[C@@H]3O)[C@@H](O)[C@H]2O)c1
Right side:
- 3-oxo-(6Z,9Z,12Z)-octadecatrienoyl-CoA [3-oxo-(6Z,9Z,12Z)-octadecatrienoyl-CoA(4−)]: CHEBI:233780; formula C39H58N7O18P3S, charge -4; SMILES CCCCC/C=C\C/C=C\C/C=C\CCC(=O)CC(=O)SCCNC(=O)CCNC(=O)[C@H](O)C(C)(C)COP(=O)([O-])OP(=O)([O-])OC[C@H]1O[C@@H](n2cnc3c(N)ncnc32)[C@H](O)[C@@H]1OP(=O)([O-])[O-]
- NADH [NADH(2−)]: CHEBI:57945; formula C21H27N7O14P2, charge -2; SMILES NC(=O)C1=CN([C@@H]2O[C@H](COP(=O)([O-])OP(=O)([O-])OC[C@H]3O[C@@H](n4cnc5c(N)ncnc54)[C@H](O)[C@@H]3O)[C@@H](O)[C@H]2O)C=CC1
- H(+) [hydron]: CHEBI:15378; formula H, charge 1; SMILES [H+]
Reaction SMILES (left to right): CCCCC/C=C\C/C=C\C/C=C\CC[C@H](O)CC(=O)SCCNC(=O)CCNC(=O)[C@H](O)C(C)(C)COP(=O)([O-])OP(=O)([O-])OC[C@H]1O[C@@H](N2C=NC3=C2N=CN=C3N)[C@H](O)[C@@H]1OP(=O)([O-])[O-].NC(=O)C1=CC=C[N+]([C@@H]2O[C@H](COP(=O)([O-])OP(=O)([O-])OC[C@H]3O[C@@H](N4C=NC5=C4N=CN=C5N)[C@H](O)[C@@H]3O)[C@@H](O)[C@H]2O)=C1>>CCCCC/C=C\C/C=C\C/C=C\CCC(=O)CC(=O)SCCNC(=O)CCNC(=O)[C@H](O)C(C)(C)COP(=O)([O-])OP(=O)([O-])OC[C@H]1O[C@@H](N2C=NC3=C2N=CN=C3N)[C@H](O)[C@@H]1OP(=O)([O-])[O-].NC(=O)C1=CN([C@@H]2O[C@H](COP(=O)([O-])OP(=O)([O-])OC[C@H]3O[C@@H](N4C=NC5=C4N=CN=C5N)[C@H](O)[C@@H]3O)[C@@H](O)[C@H]2O)C=CC1.[H+]
Status: preliminary, chemically balanced.

Enzymes curated in Swiss-Prot (4 proteins, 4 organisms):
- Homo sapiens (Human): HADHA, Trifunctional enzyme subunit alpha, mitochondrial (P40939; physiological direction left-to-right; curator inference; PMID:1550553, PMID:38372965, PMID:8163672, PMID:8651282)
- Mus musculus (Mouse): Hadha, Trifunctional enzyme subunit alpha, mitochondrial (Q8BMS1; physiological direction left-to-right; by similarity)
- Rattus norvegicus (Rat): Hadha, Trifunctional enzyme subunit alpha, mitochondrial (Q64428; physiological direction left-to-right; by similarity)
- Sus scrofa (Pig): HADHA, Trifunctional enzyme subunit alpha, mitochondrial (Q29554; physiological direction left-to-right; by similarity)

Literature: PMID:26474213

These participants make up RHEA:84691: (3S)-hydroxy-(6Z,9Z,12Z)-octadecatrienoyl-CoA + NAD(+) = 3-oxo-(6Z,9Z,12Z)-octadecatrienoyl-CoA + NADH + H(+)
Gene Ontology function: GO:0016509 long-chain (3S)-3-hydroxyacyl-CoA dehydrogenase (NAD+) activity
Comment: Inferred from experimental evidence in parent RHEA:52656.
Specific form of: a long-chain (3S)-3-hydroxy fatty acyl-CoA + NAD(+) = a long-chain 3-oxo-fatty acyl-CoA + NADH + H(+) (RHEA:52656)
